Causal activity model. Organism: Mus musculus.

1. metallopeptidase activity, enabled by Adam10 [PMID 23637177]
   input: Nrg1 [PMID 23637177]
   occurs in: plasma membrane [PMID 23637177]
   part of: signaling receptor ligand precursor processing [PMID 23637177]
   is causally upstream of, positive effect (+) step 4 (Nrg1 receptor ligand activity) [PMID 23637177]

2. metallopeptidase activity, enabled by Adam17 [PMID 23637177, PMID 28751722]
   input: Nrg1 [PMID 23637177, PMID 28751722]
   occurs in: plasma membrane [PMID 23637177, PMID 28751722]
   part of: signaling receptor ligand precursor processing [PMID 23637177, PMID 28751722]
   is causally upstream of, positive effect (+) step 4 (Nrg1 receptor ligand activity) [PMID 28751722]

3. endopeptidase activity, enabled by Bace1 [PMID 17099708]
   input: Nrg1 [PMID 17099708]
   occurs in: plasma membrane [PMID 17099708]
   part of: signaling receptor ligand precursor processing [PMID 17099708]
   is causally upstream of, positive effect (+) step 4 (Nrg1 receptor ligand activity) [PMID 17099708]

4. receptor ligand activity, enabled by Nrg1 [PMID 19632177]
   occurs in: extracellular region [PMID 19632177]
   part of: ERBB2-ERBB4 signaling pathway [PMID 19632177]
   directly positively regulates (+) step 5 (Erbb4 neuregulin receptor activity) [PMID 8702723]

5. neuregulin receptor activity, enabled by Erbb4 [PMID 19632177, PMID 8702723]
   occurs in: plasma membrane [PMID 8702723]
   part of: ERBB2-ERBB4 signaling pathway [PMID 8702723]
   directly positively regulates (+) step 6 (Erbb2 protein tyrosine kinase activity) [PMID 8702723]

6. protein tyrosine kinase activity, enabled by Erbb2 [PMID 8702723]
   occurs in: plasma membrane [PMID 8702723]
   part of: ERBB2-ERBB4 signaling pathway [PMID 19632177]

Gene products: Adam10, Adam17, Bace1, Erbb2, Erbb4, Nrg1

Model: ERBB2-ERBB4 signaling pathway 3 (Mouse)
Sourced from: gomodel:R-HSA-1227986